MNXR202408: reaction in the MetaNetX namespace

Reaction: D-glucuronate + 4-methylumbelliferone = 4-methylumbelliferone beta-D-glucuronate + H2O
Mass and charge balanced.
Compounds:
- D-glucuronate (MNXM1105765; chebi:58720), C6H9O7, charge -1, SMILES O=C([O-])[C@H]1OC(O)[C@H](O)[C@@H](O)[C@@H]1O
- 4-methylumbelliferone (MNXM3866; chebi:17224), C10H8O3, charge 0, SMILES CC1=CC(=O)OC2=C1C=CC(O)=C2
- 4-methylumbelliferone beta-D-glucuronate (MNXM37643; chebi:144582), C16H15O9, charge -1, SMILES CC1=CC(=O)OC2=C1C=CC(O[C@@H]1O[C@H](C(=O)[O-])[C@@H](O)[C@H](O)[C@H]1O)=C2
- H2O (WATER; mnx:WATER), H2O, charge 0, SMILES [H]O[H]

The same reaction in each source database:
- Rhea 76111: 4-methylumbelliferone beta-D-glucuronate + H2O = 4-methylumbelliferone + D-glucuronate
